Organism: Homo sapiens

Regulation collected from pathway and interaction resources:
STAT3 (Signal transducer and activator of transcription 3) induces transcription of [this gene product] [TransmiR; PMID 24473196, 24667374, 24762632, 26451077]
BRCA1 (Breast cancer type 1 susceptibility protein) induces transcription of [this gene product] [TransmiR; PMID 19190326]
CDK4 (Cyclin-dependent kinase 4) induces transcription of [this gene product] [TransmiR; PMID 24163379]
CDKN2A (Tumor suppressor ARF) induces transcription of [this gene product] [TransmiR; PMID 24163379]
CDKN2A (Cyclin-dependent kinase inhibitor 2A) induces transcription of [this gene product] [TransmiR; PMID 24163379]
CEBPB (CCAAT/enhancer-binding protein beta) induces transcription of [this gene product] [TransmiR; PMID 24589738]
EGR1 (Early growth response protein 1) regulates transcription of [this gene product] [TransmiR; PMID 20811575]
EGR3 (Early growth response protein 3) induces transcription of [this gene product] [TransmiR; PMID 23733368]
FOXP3 (Forkhead box protein P3) induces transcription of [this gene product] [TransmiR; PMID 25712342]
GATA1 (Erythroid transcription factor) induces transcription of [this gene product] [TransmiR; PMID 24982425]
IL6 (Interleukin-6) induces transcription of [this gene product] [TransmiR; PMID 24428800]
NFKB1 (Nuclear factor NF-kappa-B p105 subunit) induces transcription of [this gene product] [TransmiR; PMID 24985472]
PAX8 (Paired box protein Pax-8) induces transcription of [this gene product] [TransmiR; PMID 26282166]
RELA (Transcription factor p65) induces transcription of [this gene product] [TransmiR; PMID 25712342]
RUNX3 (Runt-related transcription factor 3) induces transcription of [this gene product] [TransmiR; PMID 26451077]
SP1 (Transcription factor Sp1) induces transcription of [this gene product] [TransmiR; PMID 24163379]
STAT1 (Signal transducer and activator of transcription 1-alpha/beta) induces transcription of [this gene product] [TransmiR; PMID 24762632]
STAT5A (Signal transducer and activator of transcription 5A) induces transcription of [this gene product] [TransmiR; PMID 24762632]
TAL1 (T-cell acute lymphocytic leukemia protein 1) represses transcription of [this gene product] [TransmiR; PMID 23448994]
TNF (Tumor necrosis factor) induces transcription of [this gene product] [TransmiR; PMID 24428800]

Target: hsa-miR-146b-5p
Identifier: MIMAT0002809